L-histidine degradation III (MetaCyc pathway; reactions matched in BKMS-react)

- imidazolonepropionase (EC 3.5.2.7) [Homo sapiens AMDHD1; Mus musculus Amdhd1; Bacillus subtilis subsp. subtilis str. 168 hutI]: (S)-3-(5-oxo-4,5-dihydro-3H-imidazol-4-yl)propanoate + H2O = N-formimidoyl-L-glutamate + H+
   note: natural substrates
   ids: KEGG R02288; MetaCyc IMIDAZOLONEPROPIONASE-RXN; BRENDA BR19259
- histidine ammonia-lyase (EC 4.3.1.3) [Homo sapiens HAL; Mus musculus Hal; Bacillus subtilis subsp. subtilis str. 168 hutH]: L-histidine = urocanate + NH3
   note: natural substrates
   ids: KEGG R01168; MetaCyc HISTIDINE-AMMONIA-LYASE-RXN; SABIO-RK 11319,1406; BRENDA BR3425
- formimidoyltetrahydrofolate cyclodeaminase (EC 4.3.1.4) [Homo sapiens FTCD; Mus musculus Ftcd]: 5-formimidoyltetrahydrofolate = 5,10-methenyltetrahydrofolate + NH3
   note: natural substrates
   ids: KEGG R02302; MetaCyc 4.3.1.4-RXN; SABIO-RK 2264; BRENDA BR3426
- glutamate formimidoyltransferase (EC 2.1.2.5) [Homo sapiens FTCD; Mus musculus Ftcd; Arabidopsis thaliana FTCD-L]: 5-formimidoyltetrahydrofolate + L-glutamate = tetrahydrofolate + N-formimidoyl-L-glutamate
   note: natural substrates
   ids: KEGG R02287; MetaCyc GLUTAMATE-FORMIMINOTRANSFERASE-RXN; SABIO-RK 2252; BRENDA BR43944,BS451911
- urocanate hydratase (EC 4.2.1.49) [Homo sapiens UROC1; Mus musculus Uroc1; Bacillus subtilis subsp. subtilis str. 168 hutU]: 3-(5-oxo-4,5-dihydro-3H-imidazol-4-yl)propanoate = urocanate + H2O
   note: multi-step reaction   covalent intermediate with NAD+; natural substrates, multi-step reaction
   ids: KEGG R02914; MetaCyc UROCANATE-HYDRATASE-RXN; BRENDA BR428
- methenyltetrahydrofolate cyclohydrolase (EC 3.5.4.9) [Homo sapiens MTHFD1, MTHFD2L, MTHFD2; Mus musculus Mthfd1, Mthfd2l, Mthfd2; Saccharomyces cerevisiae S288C ADE3, MIS1; Escherichia coli K-12 folD; Arabidopsis thaliana FOLD1, FOLD2, FOLD3, FOLD4; Bacillus subtilis subsp. subtilis str. 168 folD]: 5,10-methenyltetrahydrofolate + H2O = 10-formyltetrahydrofolate
   note: natural substrates
   ids: KEGG R01655; MetaCyc METHENYLTHFCYCLOHYDRO-RXN; SABIO-RK 74; BRENDA BR22746
Gene names in square brackets are Swiss-Prot proteins with that EC number.